Target: RPL4
Organism: Homo sapiens
Identifier: P36578
Protein name: Large ribosomal subunit protein uL4

Regulation collected from pathway and interaction resources:
1. MAP3K1 (Mitogen-activated protein kinase kinase kinase 1) acts on RPL4 [NetPath, PhosphoPoint, SPIKE, Wang; PMID 14743216, 17145710]
2. MAP3K14 (Mitogen-activated protein kinase kinase kinase 14) acts on RPL4 [CancerCellMap, HPRD, NetPath, PhosphoPoint, SPIKE, Wang; PMID 14743216, 17145710]
3. Signalling regulators without a cited paper, each activates RPL4: CXCL12, EIF5B, EIF6 [Wang]
4. E2F4 (Transcription factor E2F4) regulates transcription of RPL4 [HTRIdb; PMID 17531812]
5. FOXP3 (Forkhead box protein P3) regulates transcription of RPL4 [HTRIdb; PMID 20554955]
6. Binding partners, no direction known: NDRG1 [HPRD, SPIKE; PMID 17220478, 17145710]; PA2G4 [HINT, SPIKE; PMID 15064750, 35271311, 17145710]; PBX2 [HPRD, SPIKE; PMID 14667819, 16189514]; RPL10 [HINT, Wang; PMID 26496610, 35271311]; RPL11 [HINT, Wang; PMID 33961781, 35271311]; RPL14 [HINT, IntAct, Wang; PMID 33961781, 35271311, 30021884]; RPL18 [HINT, IntAct, Wang; PMID 23636399, 25901680, 25957688, 27665925, 29143818, 31080011, 31160784, 32268098, 32601485, 32669547, 32680882, 32687489, 33009412, 33479117, 33961781, 35271311, 35674491, 36259929, 36302773, 36909531, 37020024, 37410842, 37491604, 37992713, 38227611, 38383785, 38383789, 30021884]; RPL18A [IntAct, Wang; PMID 30021884]; RPL26 [HINT, Wang; PMID 23636399, 25901680, 25957688, 27665925, 29143818, 31080011, 31160784, 32268098, 32601485, 32669547, 32680882, 32687489, 33009412, 33479117, 35271311, 35674491, 36259929, 36909531, 37020024, 37410842, 37491604, 37992713, 38227611, 38383785, 38383789]; RPL27A [HINT, Wang; PMID 25957688, 27665925, 29143818, 31080011, 31160784, 32268098, 32601485, 32669547, 32680882, 32687489, 33479117, 35271311, 35674491, 36259929, 37020024, 37410842, 38383785]; RPL28 [HINT, IntAct, Wang; PMID 23636399, 25901680, 25957688, 27665925, 29143818, 31080011, 31160784, 32268098, 32601485, 32669547, 32680882, 32687489, 33009412, 33479117, 33961781, 35674491, 36259929, 36302773, 36909531, 37020024, 37410842, 37491604, 37992713, 38227611, 38383785, 38383789, 30021884]; RPL30 [HINT, Wang; PMID 33961781, 35271311]; RPL35 [HINT, Wang; PMID 33961781, 35271311]; RPL36 [HINT, Wang; PMID 33961781, 35271311]; RPL37 [HINT, Wang; PMID 23636399, 25901680, 25957688, 27665925, 29143818, 31080011, 31160784, 32268098, 32601485, 32669547, 32680882, 32687489, 33009412, 33479117, 35674491, 36259929, 36909531, 37020024, 37410842, 37491604, 37992713, 38227611, 38383785]; RPL5 [HINT, Wang; PMID 25866880, 35271311]; RPL6 [HINT, Wang; PMID 23636399, 25901680, 25957688, 27665925, 29143818, 31080011, 31160784, 32268098, 32601485, 32669547, 32680882, 32687489, 33009412, 33479117, 33961781, 35674491, 36259929, 36302773, 36909531, 37020024, 37410842, 37491604, 37992713, 38227611, 38383785, 38383789]; RPL7 [HINT, Wang; PMID 23636399, 25901680, 25957688, 27665925, 29143818, 31080011, 31160784, 32268098, 32601485, 32669547, 32680882, 32687489, 33009412, 33479117, 35271311, 35674491, 36259929, 36302773, 36909531, 37020024, 37410842, 37491604, 37992713, 38227611, 38383785, 38383789]; RPL7A [HINT, Wang; PMID 33961781, 35271311]; RPL8 [HINT, Wang; PMID 33961781, 35271311]; RPLP0 [HINT, Wang; PMID 33961781, 35271311]; RPLP2 [HINT, Wang; PMID 33961781, 35271311]; RPS20 [HINT, IntAct, Wang; PMID 25866880, 35271311]; RPS3A [HINT, Wang; PMID 33961781, 35271311]; RPS6 [HINT, Wang; PMID 25866880, 33961781, 35271311]

Intercellular roles and location: ecm, intracellular
NetPath pathways: Thymic stromal lymphopoietin (TSLP); Tumor necrosis factor (TNF) alpha